Reaction: 1-9-hexadecenoyl-2-9,12,15-octadecatrienoyl-sn-glycerol-3-phosphate (MNXM1093538) + choline (MNXM90) = Phosphatidylcholine(16:1(9Z)/18:3(9Z,12Z,15Z)) (MNXM1093738) + H2O (WATER)
Not balanced or not checked.
Compounds:
- 1-9-hexadecenoyl-2-9,12,15-octadecatrienoyl-sn-glycerol-3-phosphate (MNXM1093538; biggM:pa1619Z183n3)
- choline (MNXM90; chebi:15354), C5H14NO, charge 1, SMILES C[N+](C)(C)CCO
- Phosphatidylcholine(16:1(9Z)/18:3(9Z,12Z,15Z)) (MNXM1093738; biggM:pc1619Z183n3)
- H2O (WATER; mnx:WATER), H2O, charge 0, SMILES [H]O[H]

The same reaction in each source database:
- BiGG: Choline C5H14NO + H+ + 1-9-hexadecenoyl-2-9,12,15-octadecatrienoyl-sn-glycerol-3-phosphate = H2O H2O + Phosphatidylcholine(16:1(9Z)/18:3(9Z,12Z,15Z))

Names: Phospholipase D (16:1(9Z)/18:3(9Z,12Z,15Z)) (phosphatidylcholine)

Source identifiers: BiGG PLDPC_HDE_ALNA_c
MetaNetX MNXR162114
